Organism: Clostridium perfringens (strain 13 / Type A)

Sub-pathway: D-glyceraldehyde 3-phosphate and acetaldehyde from 2-deoxy-alpha-D-ribose 1-phosphate
Step 1 of 2: Phosphopentomutase, gene deoB (CPE0388), UniProt Q8XNE7, EC 5.4.2.7
  2-deoxy-alpha-D-ribose 1-phosphate = 2-deoxy-D-ribose 5-phosphate [RHEA:27658]
  alpha-D-ribose 1-phosphate = D-ribose 5-phosphate [RHEA:18793]
  Cofactors: Mn(2+)
  Location: Cytoplasm
  Function: Isomerase that catalyzes the conversion of deoxy-ribose 1-phosphate (dRib-1-P) and ribose 1-phosphate (Rib-1-P) to deoxy-ribose 5-phosphate (dRib-5-P) and ribose 5-phosphate (Rib-5-P), respectively.
  Evidence for the pathway: by sequence model
Step 2 of 2: Deoxyribose-phosphate aldolase, gene deoC (CPE2052), UniProt Q8XIR2, EC 4.1.2.4
  2-deoxy-D-ribose 5-phosphate = D-glyceraldehyde 3-phosphate + acetaldehyde [RHEA:12821]
  Location: Cytoplasm
  Evidence for the pathway: by sequence model

Pathway: 2-deoxy-D-ribose 1-phosphate degradation (carbohydrate degradation) in Clostridium perfringens (strain 13 / Type A).
